SULT2A1 (Homo sapiens): relations recorded in HumanCyc
Pathway Commons derived these pairs by rule from the database's reactions. Any PMIDs belong to those reactions, and may not test the pair.

SULT2A1 catalyses a step that follows the step catalysed by AKR1C3 [PMID 7589785, 19336506]; ARSD [PMID 10854859, 11377982]; ARSF [PMID 10854859, 11377982]; ARSG [PMID 10854859, 11377982]; ARSJ [PMID 10854859, 11377982]; ARSK [PMID 10854859, 11377982]; ARSL [PMID 10854859, 11377982]; CYP17A1 [PMID 2268288, 8185618, 9536209, 9931027, 10406467, 10623578 and 18 more]; HSD17B3 [PMID 7589785, 8075637, 23856005]; PAPSS1 [PMID 1588921, 2268288, 6950087, 7589785, 7678732, 7779757 and 23 more]; PAPSS2 [PMID 1588921, 2268288, 6950087, 7589785, 7678732, 7779757 and 23 more]; STS [PMID 1588921, 1606923, 2668275, 6957717, 9799594, 10049998 and 16 more].
SULT2A1 catalyses a step that precedes the step catalysed by ARSD [PMID 10854859, 11377982]; ARSF [PMID 10854859, 11377982]; ARSG [PMID 10854859, 11377982]; ARSJ [PMID 10854859, 11377982]; ARSK [PMID 10854859, 11377982]; ARSL [PMID 10854859, 11377982]; BPNT1 [PMID 1588921, 2268288, 6950087, 7589785, 7678732, 7779757 and 19 more]; BPNT2 [PMID 7589785, 10854859, 11377982, 21549350]; STS [PMID 1588921, 1606923, 2668275, 6957717, 9799594, 10049998 and 6 more].
SULT2A1 controls consumption of 3'-phosphonato-5'-adenylyl sulfate(4-) [PMID 1588921, 2268288, 6950087, 7589785, 7678732, 7779757 and 18 more]; androsterone [PMID 7589785]; cortisol [PMID 7589785]; dehydroepiandrosterone [PMID 1588921, 2268288, 8185618, 10623578, 10752640, 10854859 and 10 more]; glycolithocholate; pregnenolone [PMID 7589785, 9799594, 12145317]; taurolithocholate [PMID 2268288]; testosterone [PMID 1588921, 7589785, 16399349, 33629115].
SULT2A1 controls production of adenosine 3',5'-bismonophosphate(4-) [PMID 1588921, 2268288, 6950087, 7589785, 7678732, 7779757 and 18 more]; androsterone sulfate(1-) [PMID 7589785]; cortisol 21-sulfate(1-) [PMID 7589785]; dehydroepiandrosterone sulfate(1-) [PMID 1588921, 2268288, 8185618, 10854859, 11377982, 11457664 and 1 more]; pregnenolone sulfate(1-) [PMID 7589785]; sulfoglycolithocholate(2-); taurolithocholic acid sulfate(2-); testosterone sulfate(1-) [PMID 7589785].